Harmine (cpd03947) in ModelSEED biochemistry

formula C13H13N2O, charge 1, mass 212.0; SMILES COc1ccc2c(c1)[nH]c1c(C)[nH+]ccc12; InChIKey BXNJHAXVSOCGBA-UHFFFAOYSA-O

KEGG C06538; MetaCyc CPD-9940

Formed in:
- Harmaline => 2 H+ + Harmine (rxn12129, EC 1.3.-.-)
- harmol + Methylated-methyl-acceptors <=> H+ + Harmine + Demethylated-methyl-acceptors (rxn25502)
- Harmaline + Acceptor <=> Harmine + Donor-H2 (rxn48069)